EC 3.4.22.34: Legumain (BRENDA) (part 6 of 8)
Reaction: hydrolysis of proteins and small molecule substrates at -Asn-/-Xaa- bonds
IC50 in Trichomonas vaginalis: 0.00005 mM for N2-(N-benzyloxycarbonylalanylalanyl)-N1-carbamoylmethyl-N1-trans-(3-(2,3-dihydroindol-1-ylcarbonyl)propenoyl)hydrazine (in 0.1 M citrate phosphate, 4 mM dithiothreitol, pH 6.8, 0.01 mM Cbz-Ala-Ala-Asn-7-amido-4-methylcoumarin as substrate) [Goetz 2008]; 0.00005 mM for N2-(N-benzyloxycarbonylalanylalanyl)-N1-carbamoylmethyl-N1-trans-(3-(methylphenethylcarbamoyl)propenoyl)hydrazine (in 0.1 M citrate phosphate, 4 mM dithiothreitol, pH 6.8, 0.01 mM Cbz-Ala-Ala-Asn-7-amido-4-methylcoumarin as substrate) [Goetz 2008]; 0.000075 mM for N2-(N-benzyloxycarbonylalanylalanyl)-N1-carbamoylmethyl-N1-trans-(3-(4-fluorobenzyl)carbamoylpropenoyl)hydrazine (in 0.1 M citrate phosphate, 4 mM dithiothreitol, pH 6.8, 0.01 mM Cbz-Ala-Ala-Asn-7-amido-4-methylcoumarin as substrate) [Goetz 2008]; 0.00008 mM for N2-(N-benzyloxycarbonylalanylalanyl)-N1-carbamoylmethyl-N1-trans-3-(N-methyl-N-(1-(N-methyl-N-phenethylcarbamoyl)phenylethyl)carbamoylpropenoyl)hydrazine (in 0.1 M citrate phosphate, 4 mM dithiothreitol, pH 6.8, 0.01 mM Cbz-Ala-Ala-Asn-7-amido-4-methylcoumarin as substrate) [Goetz 2008]; 0.0002 mM for N2-(N-benzyloxycarbonylalanylalanyl)-N1-carbamoylmethyl-N1-trans-(3-(1,3-dihydroisoindol-2-ylcarbonyl)propenoyl)hydrazine (in 0.1 M citrate phosphate, 4 mM dithiothreitol, pH 6.8, 0.01 mM Cbz-Ala-Ala-Asn-7-amido-4-methylcoumarin as substrate) [Goetz 2008]; 0.0005 mM for N2-(N-benzyloxycarbonylalanylalanyl)-N1-carbamoylmethyl-N1-trans-(3-(1-piperidylcarbonyl)propenoyl)hydrazine (in 0.1 M citrate phosphate, 4 mM dithiothreitol, pH 6.8, 0.01 mM Cbz-Ala-Ala-Asn-7-amido-4-methylcoumarin as substrate) [Goetz 2008]; 0.001 mM for N2-(N-benzyloxycarbonylalanylalanyl)-N1-carbamoylmethyl-N1-trans-(3-dibutylcarbamoylpropenoyl)hydrazine (in 0.1 M citrate phosphate, 4 mM dithiothreitol, pH 6.8, 0.01 mM Cbz-Ala-Ala-Asn-7-amido-4-methylcoumarin as substrate) [Goetz 2008]; 0.002 mM for N2-(N-benzyloxycarbonylalanylalanyl)-N1-carbamoylmethyl-N1-trans-(3-diethylcarbamoylpropenoyl)hydrazine (in 0.1 M citrate phosphate, 4 mM dithiothreitol, pH 6.8, 0.01 mM Cbz-Ala-Ala-Asn-7-amido-4-methylcoumarin as substrate) [Goetz 2008]; 0.005 mM for N2-(N-benzyloxycarbonylalanylalanyl)-N1-carbamoylmethyl-N1-trans-(3-bis-(2-furylmethyl)carbamoylpropenoyl)hydrazine (in 0.1 M citrate phosphate, 4 mM dithiothreitol, pH 6.8, 0.01 mM Cbz-Ala-Ala-Asn-7-amido-4-methylcoumarin as substrate) [Goetz 2008]; 0.008 mM for N-[(2S)-1-{2-(2-amino-2-oxoethyl)-2-[(2E,4E)-hexa-2,4-dienoyl]hydrazinyl}-1-oxopropan-2-yl]-N2-[(benzyloxy)carbonyl]-L-alaninamide (in 0.1 M citrate phosphate, 4 mM dithiothreitol, pH 6.8, 0.01 mM Cbz-Ala-Ala-Asn-7-amido-4-methylcoumarin as substrate) [Goetz 2008]
IC50 in Trichomonas vaginalis: 0.008-0.01 mM for N2-(N-benzyloxycarbonylalanylalanyl)-N1-carbamoylmethyl-N1-trans-(3-(3-pyridyl)propenoyl)hydrazine (in 0.1 M citrate phosphate, 4 mM dithiothreitol, pH 6.8, 0.01 mM Cbz-Ala-Ala-Asn-7-amido-4-methylcoumarin as substrate) [Goetz 2008]
pH optimum in Trichomonas vaginalis: aza-peptide Michael acceptors react with dithiothreitol in the assay buffer at variable rates depending on pH and the nature of the substituents on the double bond, lowering the pH of the assay decreases the rate of reactivity dramatically [Goetz 2008]
Cloning in Trichomonas vaginalis: asparaginyl endopeptidase is expressed in Pichia pastoris [Goetz 2008]
Names used in Trichomonas vaginalis: Asparaginyl endopeptidase [Goetz 2008]; legumain [Goetz 2008]; TvAE1 [Goetz 2008]

Protein in Bos taurus: LGMN (Q95M12) [Yamane 2002, Ledgard 2009, Dall 2016]
Natural substrates and products in Bos taurus: annexin II + H2O -> ? (cleavage of the N-terminus, enzyme plays a role in inactivation and degradation of annexin II in endosomes and lysosomes) [Yamane 2002]; serum albumin + H2O -> ? [Yamane 2002]; transferrin + H2O -> ? [Yamane 2002]; vitamin D-binding protein + H2O -> ? (enzyme is involved in the processing of mcromolecules absorbed by proximal tubule cells) [Yamane 2002]; ZN-alpha2-glycoprotein + H2O -> ? [Yamane 2002]; enzyme is a protease which specifically cleaves on the carboxyl side of asparagine residues [Ledgard 2009]; the function of legumain in the endometrium during early placentation may be through its role as an activator of protease zymogens such as progelatinase A [Ledgard 2009]
Substrates and products in Bos taurus: benzyloxycarbonyl-Ala-Ala-Asn-4-methylcoumarin-7-amide + H2O -> benzyloxycarbonyl-Ala-Ala-Asn + 7-amino-4-methylcoumarin [Yamane 2002]; benzyloxycarbonyl-Ile-Ser-Asn-4-methylcoumarin-7-amide + H2O -> benzyloxycarbonyl-Ile-Ser-Asn + 7-amino-4-methylcoumarin (low activity with) [Yamane 2002]; GSVKAYTNFDAERD + H2O -> GSVKAYTN + FDAERD (synthetic peptide, residues24-37, derived from the N-terminal sequence of bovine annexin II, cleavage at position N31-F32) [Yamane 2002]; substrate specificity, no activity with acetyl-Asp-Glu-Val-Asp-4-methylcoumarin-7-amide, and acetyl-Tyr-Val-Ala-Asp-4-methylcoumarin-7-amide [Yamane 2002]; vitamin D-binding protein + H2O -> ? (cleavage sites are, besides others, N150-Y151, and N83-S84) [Yamane 2002]
Activators (+) in Bos taurus: mRNAs is up-regulated in the endometrium during the luteal phase of the oestrous cycle and during early pregnancy [Ledgard 2009]
Inhibitors (-) in Bos taurus: Cd2+ [Yamane 2002]; Cu2+ (strong inhibition) [Yamane 2002]; cystatin C [Yamane 2002]; Hg2+ (strong inhibition) [Yamane 2002]; High-molecular mass kininogen (kinin-free, F1.2-free) [Yamane 2002]; low molecular mass kininogen [Yamane 2002]; no inhibition by E-64, leupeptin, and elastatinal [Yamane 2002]; N-ethylmaleimide [Yamane 2002]; p-chloromercuribenzene-sulfonic acid [Yamane 2002]; alpha-2-Macroglobulin (proteinase inhibitor, may be a candidate for the binding of legumain as it is an agent for the removal of endopeptidases from extracellular fluids) [Ledgard 2009]; cystatin E (high affinity inhibitor of legumain) [Ledgard 2009]; cystatin M (high affinity inhibitor of legumain) [Ledgard 2009]; Cu2+ [Dall 2016]; Hg2+ [Dall 2016]; the enzyme is not inhibited by the broad spectrum cysteine protease inhibitors E-64, PMSF nor by the aspartate protease inhibitor pepstatin A [Dall 2016]
KM in Bos taurus: 0.05 mM for benzyloxycarbonyl-Ile-Ser-Asn-4-methylcoumarin-7-amide (pH 5.0, 37°C) [Yamane 2002]; 0.67 mM for benzyloxycarbonyl-Ala-Ala-Asn-4-methylcoumarin-7-amide (pH 5.0, 37°C) [Yamane 2002]
kcat in Bos taurus: 0.1 s-1 for benzyloxycarbonyl-Ile-Ser-Asn-4-methylcoumarin-7-amide (pH 5.0, 37°C) [Yamane 2002]; 17.9 s-1 for benzyloxycarbonyl-Ala-Ala-Asn-4-methylcoumarin-7-amide (pH 5.0, 37°C) [Yamane 2002]
Specific activity in Bos taurus: 1.53 µmol/min/mg (purified enzyme) [Yamane 2002]
Source tissue in Bos taurus: kidney (cortex) [Yamane 2002]; uterine endometrium [Ledgard 2009]; uterine luminal fluid [Ledgard 2009]
Subunits in Bos taurus: monomer (1 * 34000, reducing SDS-PAGE) [Yamane 2002]
Molecular weight in Bos taurus: 31000 Da (gel filtration) [Yamane 2002]; 34000 Da (1 * 34000, reducing SDS-PAGE) [Yamane 2002]; 35000 Da (mature form in uterine luminal fluid, determined by SDS-PAGE) [Ledgard 2009]; 49000 Da (active form, determined by SDS-PAGE) [Ledgard 2009]; 56000 Da (proform, determined by SDS-PAGE) [Ledgard 2009]
pH optimum in Bos taurus: 5 (assay at) [Yamane 2002]
pH range in Bos taurus: 4-6 [Yamane 2002]
Temperature optimum in Bos taurus: 37 °C (assay at) [Yamane 2002]
Thermal stability in Bos taurus: 45 °C (10 min, stable up to) [Yamane 2002]
Stability in Bos taurus: 2-mercaptoethanol is essentially required for stability [Yamane 2002]; enzyme is resitant to freezing and thawing [Yamane 2002]
Storage in Bos taurus: 4°C, 50 mM sodium citrate-buffered saline, pH 5.0, 2 mM 2-mercaptoethanol, a few weeks, stable [Yamane 2002]
Cloning in Bos taurus: DNA and amino acid sequence determination and analysis [Yamane 2002]
Purification in Bos taurus: 1045fold to homogeneity from kidney [Yamane 2002]
Names used in Bos taurus: Asparaginyl endopeptidase [Yamane 2002]; legumain [Ledgard 2009]

Protein in Hordeum vulgare: legumain activity in barley protein extracts analyzed [Martinez 2007]; cultivar Bomi [Julian 2013]
Substrates and products in Hordeum vulgare: benzyloxycarbonyl-Ala-Ala-Asn-4-methylcoumarin-7-amide + H2O -> benzyloxycarbonyl-Ala-Ala-Asn + 7-amino-4-methylcoumarin (inhibitory activity of cystatin variants of Hordeum vulgare against endogenous legumain activity in protein extracts of Hordeum vulgare analyzed) [Martinez 2007]; benzyloxycarbonyl-Ala-Ala-Asn-4-methylcoumarin-7-amide + H2O -> benzyloxycarbonyl-Ala-Ala-Asn + 7-amino-4-methylcoumarin (inhibitory activity of cystatin variants of Hordeum vulgare against endogenous legumain activity in protein extracts of roots of Hordeum vulgare analyzed) [Martinez 2007]; Z-Ala-Ala-Asn-7-amido-4-methylcoumarin + H2O -> Z-Ala-Ala-Asn + 7-amino-4-methylcoumarin [Julian 2013]
Inhibitors (-) in Hordeum vulgare: FaCPI-1 (strawberry cystatin, phytocystatin of Fragaria sp.) [Martinez 2007]; HvCPI-4 (cystatin HvCPI-4 of Hordeum vulgare) [Martinez 2007]; HvCPI-4-deltaT143-Cterm (C-terminal extended part of cystatin HvCPI-4) [Martinez 2007]; HvCPI-4-deltaT151-Cterm (C-terminal extended part of cystatin HvCPI-4) [Martinez 2007]; HvCPI-4-Q86P (cystatin HvCPI-4 of Hordeum vulgare, mutant Q86P) [Martinez 2007]; inhibitory activity measured by the inhibition of legumain proteinase activity, phytocystatins that are able to inhibit human legumain also inhibit the barley legumain proteinase activities in developing roots, endogenous barley legumain activities inhibited by iodoacetamide, no inhibition by the non-legumain inhibitors leupeptin and E64 observed; inhibitory effects against endogenous legumain activity in barley protein extracts tested, inhibitory activity measured by the inhibition of legumain-like proteinase activity, phytocystatins able to inhibit human legumain also inhibit the barley legumain proteinase activities in developing endosperms, endogenous barley legumain activities inhibited by iodoacetamide, no inhibition by the non-legumain inhibitors leupeptin and E64 observed [Martinez 2007]; cystatin CPI-4 [Julian 2013]
Ki in Hordeum vulgare: 0.00013 mM for HvCPI-4-Q86P (mutant Q86P of HvCPI-4, inhibitor concentrations between 25 and 500 nM used, incubation with 10 microgram of a soluble endosperm protein extract, at 25°C and pH 6 for 10 min) [Martinez 2007]; 0.00013 mM for HvCPI-4-Q86P (mutant Q86P of HvCPI-4, inhibitor concentrations between 25 and 500 nM used, incubation with 5 microgram of a soluble root protein extract, at 25°C and pH 6 for 10 min) [Martinez 2007]; 0.00019 mM for HvCPI-4 (inhibitor concentrations between 25 and 500 nM used, incubation with 10 microgram of a soluble endosperm protein extract, at 25°C and pH 6 for 10 min) [Martinez 2007]; 0.00019 mM for HvCPI-4-deltaT143-Cterm (inhibitor concentrations between 25 and 500 nM used, incubation with 10 microgram of a soluble endosperm protein extract, at 25°C and pH 6 for 10 min) [Martinez 2007]; 0.00019 mM for HvCPI-4 (inhibitor concentrations between 25 and 500 nM used, incubation with 5 microgram of a soluble root protein extract, at 25°C and pH 6 for 10 min) [Martinez 2007]; 0.00019 mM for HvCPI-4-deltaT143-Cterm (inhibitor concentrations between 25 and 500 nM used, incubation with 5 microgram of a soluble root protein extract, at 25°C and pH 6 for 10 min) [Martinez 2007]; 0.00029 mM for HvCPI-4-deltaT151-Cterm (inhibitor concentrations between 25 and 500 nM used, incubation with 10 microgram of a soluble endosperm protein extract, at 25°C and pH 6 for 10 min) [Martinez 2007]; 0.00029 mM for HvCPI-4-deltaT151-Cterm (inhibitor concentrations between 25 and 500 nM used, incubation with 5 microgram of a soluble root protein extract, at 25°C and pH 6 for 10 min) [Martinez 2007]; 0.00076 mM for FaCPI-1 (inhibitor concentrations between 25 and 500 nM used, incubation with 10 microgram of a soluble endosperm protein extract, at 25°C and pH 6 for 10 min) [Martinez 2007]; 0.00076 mM for FaCPI-1 (inhibitor concentrations between 25 and 500 nM used, incubation with 5 microgram of a soluble root protein extract, at 25°C and pH 6 for 10 min) [Martinez 2007]
IC50 in Hordeum vulgare: inhibitory doses for 50% proteinase activity inhibition higher for root legumain activity than for endosperm one [Martinez 2007]; 0.018 mM for HvCPI-4-deltaT143-Cterm (endosperm) [Martinez 2007]; 0.02 mM for FaCPI-1 (endosperm) [Martinez 2007]; 0.022 mM for HvCPI-4-deltaT151-Cterm (endosperm) [Martinez 2007]; 0.033 mM for HvCPI-4-Q86P (endosperm) [Martinez 2007]; 0.038 mM for HvCPI-4 (endosperm) [Martinez 2007]; 0.068 mM for HvCPI-4-deltaT143-Cterm (root extract) [Martinez 2007]; 0.091 mM for HvCPI-4-deltaT151-Cterm (root extract) [Martinez 2007]; 0.11 mM for HvCPI-4-Q86P (root extract) [Martinez 2007]; 0.12 mM for HvCPI-4 (root extract) [Martinez 2007]; 0.2 mM for FaCPI-1 (root extract) [Martinez 2007]
Specific activity in Hordeum vulgare: ability of carboxy-terminal extensions and mutants of phytocystatin to inhibit endogenous legumain activity present in barley protein extracts analyzed, inhibitory activity measured by the inhibition of legumain proteinase activity, assay described [Martinez 2007]
Expression in Hordeum vulgare: down-regulated (isoform Leg-4 is repressed after abscisic acid exposure) [Julian 2013]; up-regulated (isoform Leg-2 mRNA expression responds in leaves to biotic and abiotic stimuli, such as salicylic acid, jasmonic acid, nitric oxide, abscisic acid, and aphid infestation, and is induced by gibberellic acid in seeds. Isoform Leg-4 responds in leaves to wounding, nitric oxide, and abscisic acid treatments) [Julian 2013]
Localisation in Hordeum vulgare: endoplasmic reticulum [Julian 2013]
Source tissue in Hordeum vulgare: endosperm (developing endosperms of 18 days after flowering, inhibitory effects by cystatins against endogenous legumain activity in barley protein extracts analyzed) [Martinez 2007]; root (collected from plants germinated at 22°C in the dark for 7 days) [Martinez 2007]; aleurone [Julian 2013]; embryo [Julian 2013]; endosperm [Julian 2013]; leaf [Julian 2013]; seed [Julian 2013]
Subunits in Hordeum vulgare: x * 41000, recombinant enzyme, SDS-PAGE [Julian 2013]
Molecular weight in Hordeum vulgare: 41000 Da (x * 41000, recombinant enzyme, SDS-PAGE) [Julian 2013]
Cloning in Hordeum vulgare: expressed in Pichia pastoris KM71H cells [Julian 2013]
Purification in Hordeum vulgare: ammonium sulfate precipitation [Julian 2013]
Names used in Hordeum vulgare: AEP [Martinez 2007]; asparagine endopeptidase [Martinez 2007]; Leg-2 (isoform) [Julian 2013]; Leg-4 (isoform) [Julian 2013]; vacuolar processing enzyme [Julian 2013]

Protein in Canavalia ensiformis: studied in [Ishii 1994, Abe 1993, Takeda 1994]; Jack bean [Müntz 2002]; jackbean [Hara-Nishimura 2004]
Natural substrates and products in Canavalia ensiformis: thought to be involved in the hydrolysis of stored seed proteins [Ishii 1994]; 11S proglobulin + H2O -> ? (processing to the active trimer) [Müntz 2002]; during germination and seedling growth legumains might also act as processing enzymes, protein processing and degradation by legumains, overview [Müntz 2002]; protein + H2O -> peptides [Müntz 2002]
Substrates and products in Canavalia ensiformis: Dinitrophenyl-Pro-Glu-Ala-Asn-NH2 + H2O -> Dinitrophenyl-Pro-Glu-Ala-Asn + NH4OH [Ishii 1994, Abe 1993]; specificity overview with various peptide substrates, strict specificity towards asparagine bonds [Ishii 1994]; almost all the peptide bonds on the carboxyl side of Asn residues are susceptible to the enzyme. The exceptions are cases where the residue is at the NH2 terminus or the second position from the NH2 terminus of the substrates and where it is N-glycosylated Asn [Abe 1993]; 11S proglobulin + H2O -> ? (degradation of unassembled proteins or misfolded precursors) [Müntz 2002]; concanavalin A precursor + H2O -> activated concanavalin A (internal excision of the propeptide and transpeptidation that leads to the inverted fusion of the 2 fragments of the precursor) [Müntz 2002]; the enzyme hydrolyzes peptide bonds with Asn in P1 and all 20 amino acids in P1' including S-alkylated Cys, with a few exceptions [Hara-Nishimura 2004]
Activators (+) in Canavalia ensiformis: DTT [Hara-Nishimura 2004]; EDTA [Hara-Nishimura 2004]
Inhibitors (-) in Canavalia ensiformis: cystatin (EW) [Ishii 1994, Abe 1993]; diisopropyl fluorophosphate [Ishii 1994, Abe 1993]; High molecular weight kininogen [Ishii 1994]; leupeptin [Ishii 1994, Abe 1993]; NEM [Ishii 1994]; p-chloromercuribenzene sulfonic acid [Ishii 1994, Abe 1993]; 4-chloromercuribenzoate [Hara-Nishimura 2004]; no inhibition by E64 [Hara-Nishimura 2004]; N-ethylmaleimide [Hara-Nishimura 2004]
KM in Canavalia ensiformis: 0.023 mM for Dinitrophenyl-Pro-Glu-Ala-Asn-NH2 (pH 5.0) [Ishii 1994, Abe 1993]; 0.033 mM for Dinitrophenyl-Pro-Glu-Ala-Asn-NH2 (pH 5.9) [Ishii 1994, Abe 1993]
Localisation in Canavalia ensiformis: soluble [Hara-Nishimura 2004]; vacuole [Hara-Nishimura 2004]
Source tissue in Canavalia ensiformis: seed (mature) [Abe 1993]; seed (maturing) [Müntz 2002]
Post-translational modification in Canavalia ensiformis: proteolytic modification (autoactivation by removal of the propeptide, activation after arrival in the vacuole) [Hara-Nishimura 2004]
pH optimum in Canavalia ensiformis: 5-5.5 [Hara-Nishimura 2004]
pH stability in Canavalia ensiformis: 7.5 (even with additives the enzyme is labile above) [Abe 1993]
Stability in Canavalia ensiformis: 2-mercaptoethanol stabilizes [Ishii 1994, Abe 1993]; Brij 35, 0.005-0.05%, stabilizes [Ishii 1994, Abe 1993]; DTT stabilizes [Ishii 1994, Abe 1993]
Cloning in Canavalia ensiformis: precursor of asparaginyl endopeptidase [Takeda 1994]
Purification in Canavalia ensiformis: native enzyme from dry seeds, to homogeneity [Hara-Nishimura 2004]
Names used in Canavalia ensiformis: Asn-specific vacuolar cysteine proteinase [Müntz 2002]; Asparaginyl endopeptidase [Hara-Nishimura 2004]; vacuolar processing enzyme [Hara-Nishimura 2004]; VPE [Hara-Nishimura 2004]

Protein in Arabidopsis thaliana: 4 genes, 3 of them encoded in a cluster, 2 isoforms of vegetative vacuolar processing enzymes alpha-VPE and beta-VPE [Müntz 2002]; studied in [Hara-Nishimura 2004]; At4g32940 (Q39119) [Zauner 2018]
Natural substrates and products in Arabidopsis thaliana: 11S proglobulin + H2O -> ? (processing to the active trimer) [Müntz 2002]; during germination and seedling growth legumains might also act as processing enzymes, protein processing and degradation by legumains, overview [Müntz 2002]; papain-like cysteine proteinase precursors + H2O -> activated papin-like cysteine proteinases (involved in the senescing of tissues and cell death) [Müntz 2002]; precursor of basic vacuolar chitinase + H2O -> active basic vacuolar chitinase (involved in the senescing of tissues and cell death) [Müntz 2002]; protein + H2O -> peptides (involved in mobilization of storage proteins and stress response processes) [Müntz 2002]
Substrates and products in Arabidopsis thaliana: 11S proglobulin + H2O -> ? (degradation of unassembled proteins or misfolded precursors) [Müntz 2002]; papain-like cysteine proteinase precursors + H2O -> activated papin-like cysteine proteinases (cleavage of C-terminal propeptide) [Müntz 2002]; precursor of basic vacuolar chitinase + H2O -> active basic vacuolar chitinase (cleavage of C-terminal propeptide) [Müntz 2002]; the enzyme has protease activity and efficient peptide bond ligase activity [Zauner 2018]
Activators (+) in Arabidopsis thaliana: DTT [Hara-Nishimura 2004]; EDTA [Hara-Nishimura 2004]
Function in Arabidopsis thaliana: physiological function (important roles in many physiological processes, including programmed cell death) [Zauner 2018]
Localisation in Arabidopsis thaliana: cell wall [Müntz 2002]; ER body (special proteinase-storage vesicle that contain the enzyme precursor, which is probably packed together with its storage-protein substrates) [Müntz 2002]; vacuole (protein storage vacuoles) [Müntz 2002]; soluble [Hara-Nishimura 2004]; vacuole (the alpha and gamma vacuolar processing enzyme occurs only in vegetative organs, while the beta VPE occurs in seeds) [Hara-Nishimura 2004]; vacuole [Zauner 2018]
Source tissue in Arabidopsis thaliana: epidermal cell (attached to storage-protein substrates in ER bodies) [Müntz 2002]; leaf (wounded or senescing, alpha-VPE and beta-VPE) [Müntz 2002]; VPE isoforms are also found during stress response of plant organ, e.g. wounded leaves, the precursor enzyme is synthesized at membrane-bound polysomes in the cytoplasm [Müntz 2002]; root (undergoing controlled cell death, alpha-VPE) [Müntz 2002]; seed [Müntz 2002]; the alpha and gamma vacuolar processing enzyme occurs only in vegetative organs [Hara-Nishimura 2004]; seed (beta VPE) [Hara-Nishimura 2004]
Post-translational modification in Arabidopsis thaliana: proteolytic modification (autocatalytic processing of inactive proenzyme to the active mature enzyme by removal of C- and N-terminally propeptides, activation takes place in the vacuole or cell wall after fusion with the ER bodies) [Müntz 2002]; proteolytic modification (autoactivation by removal of the propeptide, activation after arrival in the vacuole) [Hara-Nishimura 2004]; proteolytic modification (mechanisms of autoactivation, including a plant-specific two-chain activation state, which remains conformationally stable at neutral pH, which is a prerequisite for full ligase activity and survival in different cell compartments) [Zauner 2018]
pH optimum in Arabidopsis thaliana: 5-5.5 [Hara-Nishimura 2004]
Crystal structure in Arabidopsis thaliana: sitting-drop vapor-diffusion method [Zauner 2018]
Cloning in Arabidopsis thaliana: recombinant expression in a fully N-glycosylated form [Zauner 2018]
Names used in Arabidopsis thaliana: Asn-specific vacuolar cysteine proteinase [Müntz 2002]; Asparaginyl endopeptidase [Hara-Nishimura 2004]; vacuolar processing enzyme [Hara-Nishimura 2004]; VPE [Hara-Nishimura 2004]; AtLEGgamma [Zauner 2018]

Protein in Nicotiana tabacum: lenE1 (Q9XG75) [Müntz 2002]; pb3 (Q707T9), NtVPE-3 (Q852T0), NtVPE-2 (Q852T1), NtVPE-1b (Q852T2), NtVPE-1a (Q852T3), lenE1 (Q9XG75), lenS (Q9XG76) (pb3 (Q707T9): gene pb3; NtVPE-3 (Q852T0): gene VPE3; NtVPE-2 (Q852T1): gene VPE2; NtVPE-1b (Q852T2): gene VPE1b; NtVPE-1a (Q852T3): gene VPE1a; lenE1 (Q9XG75): gene pb1; lenS (Q9XG76): gene pb2) [Zakharov 2004]
Natural substrates and products in Nicotiana tabacum: 11S proglobulin + H2O -> ? (processing to the active trimer) [Müntz 2002]; during germination and seedling growth legumains might also act as processing enzymes, protein processing and degradation by legumains, overview [Müntz 2002]; protein + H2O -> peptides [Müntz 2002]
Substrates and products in Nicotiana tabacum: 11S proglobulin + H2O -> ? (degradation of unassembled proteins or misfolded precursors) [Müntz 2002]
Localisation in Nicotiana tabacum: cell wall [Müntz 2002]; proenzyme is probably attached to its storage-protein substrates [Müntz 2002]; vacuole (protein storage vacuoles) [Müntz 2002]
Source tissue in Nicotiana tabacum: embryo [Müntz 2002]; in all vegetative organs, the precursor enzyme is synthesized at membrane-bound polysomes in the cytoplasm [Müntz 2002]; seed [Müntz 2002, Zakharov 2004]; anther (specific for) [Zakharov 2004]; flower [Zakharov 2004]; flower bud (anthere only) [Zakharov 2004]; flower bud (anthere, ovules, filaments) [Zakharov 2004]; leaf [Zakharov 2004]; tissue-specific and developmental expression patterns, overview [Zakharov 2004]; ovary [Zakharov 2004]; petal [Zakharov 2004]; pistil [Zakharov 2004]; pollen (mature) [Zakharov 2004]; root [Zakharov 2004]; sepal [Zakharov 2004]; stamen [Zakharov 2004]; stem node [Zakharov 2004]
Post-translational modification in Nicotiana tabacum: proteolytic modification (autocatalytic processing of inactive proenzyme to the active mature enzyme by removal of C- and N-terminally propeptides, activation takes place in the vacuole or cell wall) [Müntz 2002]
Cloning in Nicotiana tabacum: expression of vegetative enzyme in seeds and of seed enzyme in stamen, phylogenetic tree [Zakharov 2004]
Names used in Nicotiana tabacum: Asn-specific vacuolar cysteine proteinase [Müntz 2002]; vacuolar processing enzyme 1a [Zakharov 2004]; vacuolar processing enzyme 1b [Zakharov 2004]; vacuolar processing enzyme 2 [Zakharov 2004]; vacuolar processing enzyme 3 [Zakharov 2004]; VPE1a [Zakharov 2004]; VPE1b [Zakharov 2004]; VPE2 [Zakharov 2004]; VPE3 [Zakharov 2004]

Protein in Ricinus communis: studied in [Hara-Nishimura 1991, Müntz 2002, Hara-Nishimura 2004]
Natural substrates and products in Ricinus communis: processing enzyme of vacuoles, is responsible for the conversion of several vacuolar precursors into their mature forms [Hara-Nishimura 1991]; 11S proglobulin + H2O -> ? (processing to the active trimer) [Müntz 2002]; during germination and seedling growth legumains might also act as processing enzymes, protein processing and degradation by legumains, overview [Müntz 2002]; protein + H2O -> peptides [Müntz 2002]; the enzyme is involved in degradation of seed storage proteins [Hara-Nishimura 2004]
Substrates and products in Ricinus communis: Ser-Glu-Ser-Glu-Asn-Gly-Leu-Glu-Glu-Thr + H2O -> Ser-Glu-Ser-Glu-Asn + Gly-Leu-Glu-Glu-Thr [Hara-Nishimura 1991]; 11S proglobulin + H2O -> ? (degradation of unassembled proteins or misfolded precursors) [Müntz 2002]
Activators (+) in Ricinus communis: DTT [Hara-Nishimura 2004]; EDTA [Hara-Nishimura 2004]
Localisation in Ricinus communis: cell wall [Müntz 2002]; proenzyme is probably attached to its storage-protein substrates [Müntz 2002]; vacuole (protein storage vacuoles) [Müntz 2002]; soluble [Hara-Nishimura 2004]; vacuole [Hara-Nishimura 2004]
Source tissue in Ricinus communis: seed [Hara-Nishimura 1991, Müntz 2002]; the precursor enzyme is synthesized at membrane-bound polysomes in the cytoplasm [Müntz 2002]; endosperm (late stage of seed maturation) [Hara-Nishimura 2004]; seed (in endosperm of late stage of seed maturation) [Hara-Nishimura 2004]
Post-translational modification in Ricinus communis: proteolytic modification (autocatalytic processing of inactive proenzyme to the active mature enzyme by removal of C- and N-terminally propeptides, activation takes place in the vacuole or cell wall, precursor is cleaved at sites containing Asn residues at the P1 position) [Müntz 2002]; proteolytic modification (autoactivation by removal of the propeptide, activation after arrival in the vacuole) [Hara-Nishimura 2004]
Subunits in Ricinus communis: x * 37000, Ricinus communis, SDS-PAGE [Hara-Nishimura 1991]; primary structure determination [Hara-Nishimura 2004]
Molecular weight in Ricinus communis: 37000 Da (x * 37000, Ricinus communis, SDS-PAGE) [Hara-Nishimura 1991]
pH optimum in Ricinus communis: 5.5 (Ser-Glu-Ser-Glu-Asn-Gly-Leu-Glu-Glu-Thr) [Hara-Nishimura 1991]; 5-5.5 [Hara-Nishimura 2004]
Stability in Ricinus communis: Easily inactivated after freeze thawing [Hara-Nishimura 1991]
Cloning in Ricinus communis: expression of inactive precursor enzyme in yeast and insect cells, expression of a processing-site mutant in yeast and subsequent in vitro processing study [Müntz 2002]; DNA and amino acid sequence determination [Hara-Nishimura 2004]
Purification in Ricinus communis: native enzyme from dry seeds, to homogeneity [Hara-Nishimura 2004]
Names used in Ricinus communis: Asn-specific vacuolar cysteine proteinase [Müntz 2002]; Asparaginyl endopeptidase [Hara-Nishimura 2004]; vacuolar processing enzyme [Hara-Nishimura 2004]; VPE [Hara-Nishimura 2004]

Protein in Vigna aconitifolia: studied in [Kembhavi 1993]; moth bean [Hara-Nishimura 2004]
Substrates and products in Vigna aconitifolia: azocasein + H2O -> fragments of azocasein [Kembhavi 1993]; Benzyloxycarbonyl-Ala-Ala-Asn 4-methylcoumarin 7-amide + H2O -> ? [Kembhavi 1993]; Benzyloxycarbonyl-Ala-Pro-Asn 4-methylcoumarin 7-amide + H2O -> ? [Kembhavi 1993]; Benzyloxycarbonyl-Ala-Pro-Tyr-Asn 4-methylcoumarin 7-amide + H2O -> ? [Kembhavi 1993]; Benzyloxycarbonyl-Pro-Ala-Asn 4-methylcoumarin 7-amide + H2O -> ? [Kembhavi 1993]; Gelatin + H2O -> Hydrolyzed gelatin [Kembhavi 1993]
Activators (+) in Vigna aconitifolia: DTT [Hara-Nishimura 2004]; EDTA [Hara-Nishimura 2004]
Inhibitors (-) in Vigna aconitifolia: Benzyloxycarbonyl-Phe-Ala-CHN2 [Kembhavi 1993]; cystatin [Kembhavi 1993]; iodoacetamide [Kembhavi 1993]; iodoacetate [Kembhavi 1993]; L-3-carboxy-2,3-trans-epoxypropionyl-leucyl-amido(4-guanidino)butane (i.e. E-64, not) [Kembhavi 1993]; leupeptin [Kembhavi 1993]; tosyl-Phe-CH2Cl [Kembhavi 1993]
Localisation in Vigna aconitifolia: soluble [Hara-Nishimura 2004]; vacuole [Hara-Nishimura 2004]
Source tissue in Vigna aconitifolia: seed (activity increases during germination) [Kembhavi 1993]; seed [Hara-Nishimura 2004]
Post-translational modification in Vigna aconitifolia: glycoprotein (probably N-glycosylated) [Hara-Nishimura 2004]; proteolytic modification (autoactivation by removal of the propeptide, activation after arrival in the vacuole) [Hara-Nishimura 2004]
Subunits in Vigna aconitifolia: monomer (1 * 33000) [Hara-Nishimura 2004]
Molecular weight in Vigna aconitifolia: 33000 Da (1 * 33000) [Hara-Nishimura 2004]
pH optimum in Vigna aconitifolia: 5 (benzyloxycarbonyl-Ala-Ala-Asn 4-methylcoumarin 7-amide) [Kembhavi 1993]; 5-5.5 [Hara-Nishimura 2004]
pH stability in Vigna aconitifolia: 3-7 (26.5°C, very stable) [Kembhavi 1993]
Thermal stability in Vigna aconitifolia: 26.5 °C (pH 3.0-7.0, very stable) [Kembhavi 1993]
Purification in Vigna aconitifolia: native enzyme from germinated seeds, to homogeneity [Hara-Nishimura 2004]
Names used in Vigna aconitifolia: Asparaginyl endopeptidase [Hara-Nishimura 2004]; vacuolar processing enzyme [Hara-Nishimura 2004]; VPE [Hara-Nishimura 2004]

References:
[Ishii 1994] Ishii, S.I. Legumain: asparaginyl endopeptidase (1994), Methods Enzymol., 244, 604-615.
[Abe 1993] Abe, Y.; Shirane, K.; Yokosawa, H.; Matsushita, H.; Mitta, M.; Kato, I.; Ishii, S. Asparaginyl endopeptidase of jack bean seeds. Purification, characterization, and high utility in protein sequence analysis (1993), J. Biol. Chem., 268, 3525-3529.
[Takeda 1994] Takeda, O.; Miura, Y.; Mitta, M.; Matsushita, H.; Kato, I.; Abe, Y.; Yokosawa, H.; Ishii, S. Isolation and analysis of cDNA encoding a precursor of Canavalia ensiformis asparaginyl endopeptidase (legumain) (1994), J. Biochem., 116, 541-546.
[Kembhavi 1993] Kembhavi, A.A.; Buttle, D.J.; Knight, C.G.; Barrett, A.J. The two cysteine endopeptidases of legume seeds: purification and characterization by use of specific fluorometric assays (1993), Arch. Biochem. Biophys., 303, 208-213.
[Hara-Nishimura 1991] Hara-Nishimura, I.; Inoue, K.; Nishimura, M. A unique vacuolar processing enzyme responsible for conversion of several proprotein precursors into the mature forms (1991), FEBS Lett., 294, 89-93.
[Yamane 2002] Yamane, T.; Takeuchi, K.; Yamamoto, Y.; Li, Y.H.; Fujiwara, M.; Nishi, K.; Takahashi, S.; Ohkubo, I. Legumain from bovine kidney: its purification, molecular clonin, immunohistochemical localization and degradation of annexin II and vitamin D-binding protein (2002), Biochim. Biophys. Acta, 1596, 108-120.
[Müntz 2002] Müntz, K.; Shutov, A.D. Legumains and their functions in plants (2002), Trends Plant Sci., 2, 1360-1385.
[Hara-Nishimura 2004] Hara-Nishimura, I. Plant legumain, asparaginyl endopeptidase (2004), Handbook of Proteolytic Enzymes (Barrett, A. J. , Rawlings, N. D. , Woessner, J. F. , eds. )Academic Press, 2, 1310-1313.
[Zakharov 2004] Zakharov, A.; Muentz, K. Seed legumains are expressed in stamens and vegetative legumains in seeds of Nicotiana tabacum L (2004), J. Exp. Bot., 55, 1593-1595.
[Martinez 2007] Martinez, M.; Diaz-Mendoza, M.; Carrillo, L.; Diaz, I. Carboxy terminal extended phytocystatins are bifunctional inhibitors of papain and legumain cysteine proteinases (2007), FEBS Lett., 581, 2914-2918.
[Goetz 2008] Goetz, M.G.; James, K.E.; Hansell, E.; Dvorak, J.; Seshaadri, A.; Sojka, D.; Kopacek, P.; McKerrow, J.H.; Caffrey, C.R.; Powers, J.C. Aza-peptidyl Michael acceptors. A new class of potent and selective inhibitors of asparaginyl endopeptidases (legumains) from evolutionarily diverse pathogens (2008), J. Med. Chem., 51, 2816-2832.
[Ledgard 2009] Ledgard, A.M.; Lee, R.S.; Peterson, A.J. Bovine endometrial legumain and TIMP-2 regulation in response to presence of a conceptus (2009), Mol. Reprod. Dev., 76, 65-74.
[Julian 2013] Julian, I.; Gandullo, J.; Santos-Silva, L.K.; Diaz, I.; Martinez, M. Phylogenetically distant barley legumains have a role in both seed and vegetative tissues (2013), J. Exp. Bot., 64, 2929-2941.
[Dall 2016] Dall, E.; Brandstetter, H. Structure and function of legumain in health and disease (2016), Biochimie, 122, 126-150 .
[Zauner 2018] Zauner, F.B.; Dall, E.; Regl, C.; Grassi, L.; Huber, C.G.; Cabrele, C.; Brandstetter, H. Crystal structure of plant legumain reveals a unique two-chain state with pH-dependent activity regulation (2018), Plant Cell, 30, 686-699 .